CDK11B
Organism: Homo sapiens
Modification: phosphorylation
Protein name: Cyclin-dependent kinase 11B

Substrates and sites (the sources may list a subunit or partner of the modifying enzyme):
1. AMPH: Ser272 [HPRD, PhosphoSite, phosphoELM]; Ser276 [HPRD, PhosphoSite, phosphoELM]; Ser285 [HPRD, PhosphoSite, phosphoELM]
2. AR: Ser310 [PhosphoSite, REACH, RLIMS-P, SIGNOR; PMID 17698582, 21820033]
3. CDK16: Ser169 [HPRD, PhosphoSite, phosphoELM]
4. CSNK2A1: Thr344 [HPRD, PhosphoSite, phosphoELM]; Thr360 [HPRD, PhosphoSite, phosphoELM]; Ser362 [HPRD, PhosphoSite, phosphoELM]; Ser370 [HPRD, PhosphoSite, phosphoELM]
5. CSNK2B: Ser209 [HPRD, PhosphoSite, phosphoELM]
6. DAB1: Ser491 [HPRD, PhosphoSite, phosphoELM]; Ser515 [HPRD, phosphoELM]
7. EIF3F: Ser46 [HPRD, KEA, PhosphoSite, REACH, SIGNOR, phosphoELM; PMID 12446680, 19854136, 19245811]; Thr119 [SIGNOR; PMID 19245811]
8. ESR1: Ser104 [HPRD, PhosphoSite, phosphoELM]; Ser106 [HPRD, PhosphoSite, phosphoELM]
9. FZR1: Ser151 [HPRD, PhosphoSite, phosphoELM]; Ser163 [HPRD, PhosphoSite, phosphoELM]
10. GRIN2A: Ser1232 [HPRD, phosphoELM]
11. KIF11: Thr926 [HPRD, PhosphoSite, phosphoELM]
12. LMNA: Thr19 [HPRD, PhosphoSite, phosphoELM]; Ser22 [HPRD, PhosphoSite, phosphoELM]
13. LMNB1: Ser23 [HPRD, PhosphoSite, phosphoELM]; Ser393 [HPRD, PhosphoSite, phosphoELM]
14. MAP2K1: Thr286 [HPRD, PhosphoSite, phosphoELM]
15. MAPT: Ser537 [HPRD, PhosphoSite, phosphoELM]; Thr540 [HPRD, PhosphoSite, phosphoELM]; Thr547 [HPRD, PhosphoSite, phosphoELM]; Thr552 [HPRD, PhosphoSite, phosphoELM]; Thr566 [HPRD, PhosphoSite, phosphoELM]; Ser570 [HPRD, PhosphoSite, phosphoELM]; Thr708 [HPRD, PhosphoSite, phosphoELM]; Ser731 [HPRD, PhosphoSite, phosphoELM]; Ser739 [HPRD, PhosphoSite, phosphoELM]
16. MIR9-1HG: Ser60 [phosphoELM]
17. MYOD1: Ser201 [phosphoELM]
18. NES: Thr315 [HPRD, PhosphoSite, phosphoELM]; Thr1299 [HPRD, phosphoELM]
19. PAK1: Ser174 [RLIMS-P, SIGNOR; PMID 19520772]; Thr212 [HPRD, PhosphoSite, phosphoELM]
20. PPP1CA: Thr331 [HPRD, PhosphoSite, phosphoELM]
21. PPP1R1B: Thr75 [HPRD, PhosphoSite, phosphoELM]
22. PSEN1: Thr354 [HPRD, PhosphoSite, phosphoELM]
23. PTPN1: Ser386 [HPRD, PhosphoSite, phosphoELM]
24. RAB4A: Ser204 [HPRD, PhosphoSite, phosphoELM]
25. RB1: Ser249 [HPRD, PhosphoSite, phosphoELM]; Thr252 [HPRD, PhosphoSite, phosphoELM]; Thr373 [HPRD, PhosphoSite, phosphoELM]; Ser807 [HPRD, PhosphoSite, phosphoELM]; Ser811 [HPRD, PhosphoSite, phosphoELM]
26. RBL2: Ser413 [HPRD, PhosphoSite, phosphoELM]; Thr417 [HPRD, PhosphoSite, phosphoELM]; Thr642 [HPRD, PhosphoSite, phosphoELM]; Ser662 [HPRD, PhosphoSite, phosphoELM]; Ser688 [HPRD, PhosphoSite, phosphoELM]; Thr694 [HPRD, PhosphoSite, phosphoELM]; Ser1044 [HPRD, PhosphoSite, phosphoELM]; Ser1068 [HPRD, PhosphoSite, phosphoELM]; Ser1080 [HPRD, PhosphoSite, phosphoELM]; Thr1097 [HPRD, PhosphoSite, phosphoELM]; Ser1112 [HPRD, PhosphoSite, phosphoELM]
27. SPDEF: Ser238 [SIGNOR; PMID 26885618]; Ser242 [SIGNOR; PMID 26885618]; Ser243 [SIGNOR; PMID 26885618]
28. SRC: Ser75 [HPRD, PhosphoSite, phosphoELM]
29. STMN1: Ser38 [HPRD, PhosphoSite, phosphoELM]
30. SYN1: Ser551 [HPRD, PhosphoSite, phosphoELM]
31. TP53: Ser33 [HPRD, PhosphoSite, phosphoELM]